Disease: Erythrokeratodermia variabilis
KEGG disease H00710
Category: Congenital malformation

Erythrokeratoderma variabilis is a rare genodermatosis characterized by both transient, demarcated erythema and persistent hyperkeratosis. Lesions usually appear within the first year of life but may arise later in childhood. Diffuse palmoplantar keratoderma is common. Erythrokeratodermia variabilis et progressiva (EKVP) is caused by mutations in GJB3, GJB4, and GJA1, the genes encoding for connexin channels proteins in the epidermis.

## Genes
(EKVP1) GJB3 (gap junction protein beta 3)
(EKVP2) GJB4 (gap junction protein beta 4)
(EKVP3) GJA1 (gap junction protein alpha 1)
(EKVP4) KDSR (3-ketodihydrosphingosine reductase)
(EKVP5) KRT83 (keratin 83)
(EKVP6) TRPM4 (transient receptor potential cation channel subfamily M member 4)
(EKVP7) PERP (p53 apoptosis effector related to PMP22)

## Pathways
Cornified envelope formation (hsa04382)

## Networks
Cornified envelope formation (nt06545)

## Classification
Human diseases in ICD-11 classification > 14 Diseases of the skin > Genetic or developmental disorders affecting the skin > EC20  Genetic disorders of keratinisation
Pathway-based classification of diseases > Cellular processes > nt06545  Cornified envelope formation

## Cross-references
ICD-11: EC20.0Y
MeSH: D056266
OMIM: 133200 617524 617525 617526 617756 618531 619209

## References
Hendrix JD Jr and Greer KE. Erythrokeratodermia variabilis present at birth: case report and review of the literature. Pediatr Dermatol 12:351-4 (1995) PMID:8747585
Papadavid E et al. Erythrokeratoderma variabilis: case report and review of the literature. J Eur Acad Dermatol Venereol 11:180-3 (1998) PMID:9784050
Richard G et al. Mutations in the human connexin gene GJB3 cause erythrokeratodermia variabilis. Nat Genet 20:366-9 (1998) PMID:9843209 [EKVP1]
Richard G et al. Genetic heterogeneity in erythrokeratodermia variabilis: novel mutations in the connexin gene GJB4 (Cx30.3) and genotype-phenotype correlations. J Invest Dermatol 120:601-9 (2003) PMID:12648223 [EKVP2]
Boyden LM et al. Dominant De Novo Mutations in GJA1 Cause Erythrokeratodermia Variabilis et Progressiva, without Features of Oculodentodigital Dysplasia. J Invest Dermatol 135:1540-1547 (2015) PMID:25398053 [EKVP3]
Boyden LM et al. Mutations in KDSR Cause Recessive Progressive Symmetric Erythrokeratoderma. Am J Hum Genet 100:978-984 (2017) PMID:28575652 [EKVP4]
Shah K et al. Recessive progressive symmetric erythrokeratoderma results from a homozygous loss-of-function mutation of KRT83 and is allelic with dominant monilethrix. J Med Genet 54:186-189 (2017) PMID:27965375 [EKVP5]
Wang H et al. Gain-of-Function Mutations in TRPM4 Activation Gate Cause Progressive Symmetric Erythrokeratodermia. J Invest Dermatol 139:1089-1097 (2019) PMID:30528822 [EKVP6]
Duchatelet S et al. Mutations in PERP Cause Dominant and Recessive Keratoderma. J Invest Dermatol 139:380-390 (2019) PMID:30321533 [EKVP7]
